Automatic matches of the figure's words to Homo sapiens gene names (unchecked): SLC26A4

Caption: Schematic diagram of the carotenoid biosynthetic pathway in plants and microalgae. Phytoene synthase (PSY) catalyses the first step in the carotenoid specific pathway, which leads the carbon flux towards carotenes and xantophylls production. IPP isopentenyl pyrophosphate, DMAPP dimethylallyl pyrophosphate, GGPP geranylgeranyl pyrophosphate, GGPPS geranylgeranyl pyrophosphate synthase, PDS phytoene desaturase, Z-ISO 15-cis-ζ-carotene isomerase, ZDS ζ-carotene desaturase, CRTISO carotene isomerase, LCYb lycopene β-cyclase, LCYe lycopene ε-cyclase, P450b-CHY cytochrome P450 β-hydroxylase, P450e-CHY cytochrome P450 ε-hydroxylase, CHYb carotene β-hydroxylase, BKT β-carotene oxygenase, ZEP zeaxanthin epoxidase, VDE violaxanthin de-epoxidase
Paper: Enhancement of carotenoids biosynthesis in Chlamydomonas reinhardtii by nuclear transformation using a phytoene synthase gene isolated from Chlorella zofingiensis. Baldo F. Cordero, et al. Appl Microbiol Biotechnol. 2011 Jul;91(2):341-351. PMC3125507, F1
Pathway figure: Schematic diagram of the carotenoid biosynthetic pathway in plants and microalgae
